A drug

## Properties
- Formula: C28H34O8
- Exact mass: 498.2254
- Mol weight: 498.56

## Efficacy
- Antiasthmatic, Leukotriene receptor antagonist

## Targets
- CYSLTR1

## Pathways of the targets
- Neuroactive ligand-receptor interaction (hsa04080)

## Class
- Anti-allergic agent
- DG01541  Cysteinyl leukotriene receptor antagonist

Name of this drug: Ablukast (USAN/INN)
KEGG drug D02739

## Classification
- Drug groups > Anti-allergic agent > DG01541  Cysteinyl leukotriene receptor antagonist > DG01244  Ablukast
- Target-based classification of drugs > G Protein-coupled receptors > Rhodopsin family > Cysteinyl leukotriene > CYSLTR1

## Comment
- Chemical structure group: DG01244

## Cross-references
- CAS: 96566-25-5
- PubChem: 17396903
- ChEBI: 229915
- LigandBox: D02739
- J-GLOBAL: J380.208F
